A KEGG ortholog group

[Pathways]
Homologous recombination (map03440)
Cell cycle (map04110)

[Functional classification]
KEGG Orthology (KO) > Brite Hierarchies > Protein families: genetic information processing > Chromosome and associated proteins
KEGG Orthology (KO) > Brite Hierarchies > Protein families: genetic information processing > DNA repair and recombination proteins
Chromosome and associated proteins > Eukaryotic type > Sister chromatid cohesion proteins > Other sister chromatid cohesion factors
DNA repair and recombination proteins > Eukaryotic type > DSBR (double strand breaks repair) > HR (homologous recombination) > Shu complex and associated proteins

The ortholog described above: sister chromatid cohesion protein PDS5
KEGG ortholog K11267
Symbol: PDS5

[Genes in model organisms]
Homo sapiens (human): PDS5B, PDS5A
Mus musculus (house mouse): Pds5b, Pds5a
Drosophila melanogaster (fruit fly): pds5
Caenorhabditis elegans (nematode): evl-14
Saccharomyces cerevisiae (budding yeast): PDS5
Arabidopsis thaliana (thale cress): AT1G77600, AT5G47690
Rattus norvegicus (rat): Pds5b, Pds5a
Danio rerio (zebrafish): pds5a, pds5b
Schizosaccharomyces pombe (fission yeast): pds5
Oryza sativa japonica (Japanese rice): 4340775

[References]
Watrin E et al. Human Scc4 is required for cohesin binding to chromatin, sister-chromatid cohesion, and mitotic progression. Curr Biol 16:863-74 (2006) doi:10.1016/j.cub.2006.03.049
Losada A et al. Functional contribution of Pds5 to cohesin-mediated cohesion in human cells and Xenopus egg extracts. J Cell Sci 118:2133-41 (2005) doi:10.1242/jcs.02355
